A biochemical reaction

[Equation]
CDP-4-dehydro-3,6-dideoxy-D-glucose <=> CDP-4-dehydro-3,6-dideoxy-D-glucose epimer

[Compounds]
  CDP-4-dehydro-3,6-dideoxy-D-glucose (C04297, C15H23N3O14P2)
  CDP-4-dehydro-3,6-dideoxy-D-glucose epimer (C17326, C15H23N3O14P2)

[Substrate-product pairs]
  CDP-4-dehydro-3,6-dideoxy-D-glucose / CDP-4-dehydro-3,6-dideoxy-D-glucose epimer (RC01518)

[Pathways]
  Biosynthesis of various nucleotide sugars (map00541)
  Metabolic pathways (map01100)
  Biosynthesis of nucleotide sugars (map01250)

The reaction described above: CDP-4-dehydro-3,6-dideoxy-D-glucose 5-epimerase
KEGG reaction R08708
Also called: CDP-3,6-dideoxy-D-erythro-hexos-4-ulose 5-epimerase

[Enzymes]
  (EC 5.1.3.-)

[Orthologs]
  CDP-3, 6-dideoxy-D-glycero-D-glycero-4-hexulose-5-epimerase (ascE, K15857)
